Protein: CPX-867
Species: Saccharomyces cerevisiae S288C
Database: Gene Ontology annotations (SGD)
Regulator gene: S000218191

Targets (1):
- CTF19 (S000005939), Ctf19p: target of protein serine/threonine kinase activity, direct assay, PMID 28938124
